Compound: Resolvin D1
KEGG compound C18178
Also called: 7S,8R,17S-Trihydroxydocosa-4Z,9E,11E,13Z,15E,19Z-hexaenoic acid

Properties
Formula: C22H32O5
Exact mass: 376.2250
Mol weight: 376.49

Pathways
Efferocytosis (map04148)

Classification
Lipids > FA  Fatty acyls > FA04 Docosanoids > FA0403 Resolvin Ds

Cross-references
PubChem: 96024394
ChEBI: 81564
LIPIDMAPS: LMFA04030011
J-GLOBAL: J2.417.899D
